Pathway: 2-deoxy-D-ribose 1-phosphate degradation
Organism: Lachnoclostridium phytofermentans (strain ATCC 700394 / DSM 18823 / ISDg) (Clostridium phytofermentans)

Class: Carbohydrate degradation

Sub-pathway: D-glyceraldehyde 3-phosphate and acetaldehyde from 2-deoxy-alpha-D-ribose 1-phosphate
Step 1 of 2: Phosphopentomutase, gene deoB (Cphy_3719), UniProt A9KK75, EC 5.4.2.7
  2-deoxy-alpha-D-ribose 1-phosphate = 2-deoxy-D-ribose 5-phosphate [RHEA:27658]
  alpha-D-ribose 1-phosphate = D-ribose 5-phosphate [RHEA:18793]
  Cofactors: Mn(2+)
  Location: Cytoplasm
  Function: Isomerase that catalyzes the conversion of deoxy-ribose 1-phosphate (dRib-1-P) and ribose 1-phosphate (Rib-1-P) to deoxy-ribose 5-phosphate (dRib-5-P) and ribose 5-phosphate (Rib-5-P), respectively.
  Evidence for the pathway: by sequence model
